KLK8 (Homo sapiens): relations recorded in Comparative Toxicogenomics Database
This database curates links between chemicals and genes. Its gene-to-gene pairs are inferred by rule, often only because both genes are linked to the same chemical, so the cited papers may not show a direct effect.

KLK8 has its expression controlled by NOG [PMID 27188386].
KLK8 is affected by Arsenic [PMID 32525701]; Ca ++ [PMID 16800733]; Lactic Acid [PMID 30851411]; Zinc deficiency [PMID 16800733]; aldehyde [PMID 25014914]; benzo[a]pyrene [PMID 27901495]; butanal [PMID 26079696]; cadmium atom [PMID 21120746]; calcitriol [PMID 26485663]; calcium dichloride [PMID 16800733]; chymostatin [PMID 16800733]; cisplatin [PMID 21791302]; diazinon [PMID 22964155]; dorsomorphin [PMID 27188386]; entinostat [PMID 26272509, 27188386]; leupeptin [PMID 16800733]; magnesium atom [PMID 16800733]; magnesium dichloride [PMID 16800733]; magnesium sulfate [PMID 16800733]; mercury dibromide [PMID 26272509, 27188386]; methylmercury chloride [PMID 28001369]; nickel sulfate [PMID 16800733]; panobinostat [PMID 21791302, 26272509, 27188386]; pentanal [PMID 26079696]; permethrin [PMID 37047231].
KLK8 is affected by phenylmercury acetate [PMID 26272509, 27188386]; potassium atom [PMID 16800733]; potassium chloride [PMID 16800733]; propanal [PMID 26079696]; sodium arsenite [PMID 28589171]; trichostatin A [PMID 24935251]; triclosan [PMID 30510588]; valproic acid [PMID 25979313, 28001369, 29154799]; zinc sulfate [PMID 16800733].